Organism: Nocardia farcinica (strain IFM 10152)

Sub-pathway: L-homocysteine from S-adenosyl-L-homocysteine
Step 1 of 1: Adenosylhomocysteinase, gene ahcY (NFA_46130), UniProt Q5YQS7, EC 3.13.2.1
  S-adenosyl-L-homocysteine + H2O = L-homocysteine + adenosine [RHEA:21708]
  Cofactors: NAD(+)
  Location: Cytoplasm
  Evidence for the pathway: by sequence model

Pathway: L-homocysteine biosynthesis (amino-acid biosynthesis) in Nocardia farcinica (strain IFM 10152).
